aristolactam I
Rattus norvegicus, Comparative Toxicogenomics Database, MeSH C121135

Aristolactam I results in increased expression of protein:
- Alb, B2m, Cx3cl1, Havcr1, Hexb, Vegfa (PMID 35690179)

Aristolactam I results in decreased activity of protein:
- Cat (PMID 35690179)

Effects on cell and tissue processes:
- aristolactam I results in increased collagen fibril organization, in Kidney Tubules (PMID 35690179)
- aristolactam I results in increased complement activation, in Serum (PMID 35690179)
- [aristolactam I results in increased complement activation] which results in increased expression of C3 protein, in Serum (PMID 35690179)
- aristolactam I results in increased detection of oxidative stress, in Kidney (PMID 35690179)
- [aristolactam I results in increased detection of oxidative stress] which results in decreased activity of CAT protein, in Kidney (PMID 35690179)
- [aristolactam I results in increased detection of oxidative stress] which results in decreased superoxide dismutase activity, in Kidney (PMID 35690179)
- aristolactam I results in increased leukocyte migration involved in inflammatory response, in Kidney (PMID 35690179)
- [aristolactam I results in increased leukocyte migration involved in inflammatory response] which results in increased abundance of AIF1 protein, in Kidney (PMID 35690179)
- aristolactam I results in increased necrotic cell death, in Kidney Tubules, Epithelial Cells (PMID 35690179)
- aristolactam I results in decreased superoxide dismutase activity, in Kidney (PMID 35690179)
